# type IV pilus assembly protein PilK
KEGG ortholog K02661
Symbol: pilK

## Pathways
- Two-component system (map02020)

## Genes in model organisms
- Pseudomonas aeruginosa PAO1: pilK
